# voltage-gated sodium channel type IV beta
KEGG ortholog K04848
Symbol: SCN4B

Pathways:
  Adrenergic signaling in cardiomyocytes (map04261)
  Cadherin signaling (map04519)

Diseases:
  Long QT syndrome (H00720)
  Atrial fibrillation (H00731)

Functional classification:
  KEGG Orthology (KO) > Brite Hierarchies > Protein families: signaling and cellular processes > Ion channels
  Ion channels > Voltage-gated cation channels > Sodium channel, voltage-gated (Nav)

Genes in model organisms:
  Homo sapiens (human): SCN4B
  Mus musculus (house mouse): Scn4b
  Rattus norvegicus (rat): Scn4b
  Danio rerio (zebrafish): scn4ba, scn4bb

Cross-references:
  GO: 0005248
  TC: 8.A.17.2.2

References:
  Lo WL et al. A voltage-gated sodium channel is essential for the positive selection of CD4(+) T cells. Nat Immunol 13:880-7 (2012) doi:10.1038/ni.2379
  Gilchrist J et al. Crystallographic insights into sodium-channel modulation by the beta4 subunit. Proc Natl Acad Sci U S A 110:E5016-24 (2013) doi:10.1073/pnas.1314557110
